Pathway: pyridoxal 5'-phosphate biosynthesis
Organism: Mycobacterium avium (strain 104)

Class: Cofactor biosynthesis

Member: Pyridoxal 5'-phosphate synthase subunit PdxS, gene pdxS (MAV_3484), UniProt A0QIC8, EC 4.3.3.6
  aldehydo-D-ribose 5-phosphate + D-glyceraldehyde 3-phosphate + L-glutamine = pyridoxal 5'-phosphate + L-glutamate + phosphate + 3 H2O + H(+) [RHEA:31507]
  Function: Catalyzes the formation of pyridoxal 5'-phosphate from ribose 5-phosphate (RBP), glyceraldehyde 3-phosphate (G3P) and ammonia. The ammonia is provided by the PdxT subunit. Can also use ribulose 5-phosphate and dihydroxyacetone phosphate as substrates, resulting from enzyme-catalyzed isomerization of RBP and G3P, respectively.
  Evidence for the pathway: by sequence model
Member: Pyridoxal 5'-phosphate synthase subunit PdxT, gene pdxT (MAV_3482), UniProt A0QIC6, EC 4.3.3.6, 3.5.1.2
  aldehydo-D-ribose 5-phosphate + D-glyceraldehyde 3-phosphate + L-glutamine = pyridoxal 5'-phosphate + L-glutamate + phosphate + 3 H2O + H(+) [RHEA:31507]
  L-glutamine + H2O = L-glutamate + NH4(+) [RHEA:15889]
  Function: Catalyzes the hydrolysis of glutamine to glutamate and ammonia as part of the biosynthesis of pyridoxal 5'-phosphate. The resulting ammonia molecule is channeled to the active site of PdxS.
  Evidence for the pathway: by sequence model
